Ortholog: Simplexvirus serine/threonine-protein kinase UL13
KEGG ortholog K19440
Symbol: UL13
EC: 2.7.11.1

## Pathways
  Herpes simplex virus 1 infection (map05168)

## Networks
  Herpes simplex virus 1 (HSV-1) (nt06168)
  HSV UL41/UL13 to IFN signaling pathway (N00576)

## Functional classification
  KEGG Orthology (KO) > Brite Hierarchies > Viral protein families > Viral proteins
  Enzymes > 2. Transferases > 2.7  Transferring phosphorus-containing groups > 2.7.11  Protein-serine/threonine kinases > 2.7.11.1  non-specific serine/threonine protein kinase
  Viral proteins > dsDNA viruses > Human herpes simplex virus 1/2

## References
  Ng TI et al. UL13 protein kinase of herpes simplex virus 1 complexes with glycoprotein E and mediates the phosphorylation of the viral Fc receptor: glycoproteins E and I. Virology 241:37-48 (1998) PMID:9454715
